Aberrant calcium signalling downstream of mutations in TP53 and the PI3K/AKT pathway genes promotes disease progression and therapy resistance in triple negative breast cancer
Aberrant calcium signalling downstream of mutations in TP53 and the PI3K/AKT pathway genes promotes disease progression and therapy resistance in triple negative breast cancer. Alex J. Eustace, et al. Cancer Drug Resist. 2022;5(3):560-576. PMC9511797, F3

Role of calcium store release via IP3R in mediating apoptosis and its regulation via PI3K/AKT pathways. (A) (1) G protein-coupled receptors (GPCR), Receptor tyrosine kinase (RTK) and others, along with cellular stress, can induce PLC, PIP2 and IP3, leading to activation of IP3R channels on the ER, promoting Ca2+ store release. (3) This mediates Ca2+ transfer to the mitochondria inducing apoptosis. (4) PTEN also plays a role in mediating this pathway in part by blocking anti-apoptotic oncogene AKT. (B) (1) Activation of oncogenes such as AKT inhibits IP3R Ca2+ release from ER stores under chemotherapy and GPCR activation. (2) This is achieved by phosphorylating IP3R and (3) reducing Ca2+ transfer to the mitochondria, enabling apoptotic resistance. (4) PTEN loss is common in TNBC, enabling AKT signalling. (5) NCS-1 is increased in TNBC, promoting IP3R inactivation as well. (6) SOCE is mediated after store release via IP3R; channels such as ORAI and TRP that are activated have increased expression in TNBC and are linked to promoting EMT and thus chemotherapy resistance. RTK: Receptor tyrosine kinase; Orai: calcium release-activated calcium channel protein; PLC: phospholipase C; GPCR: G protein-coupled receptors.
